Membrane Fusion Pore (MFP) Superfamily (Transporter Classification Database)
============================================================

The proteins of the MFP superfamily are called hemagglutinins, Hemagglutinin-esterases (HE), fusion proteins, and fusion glycoproteins.
1.G.1 - The Viral Pore-forming Membrane Fusion Protein-1 (VMFP1) Family
1.G.14 - The Influenza Virus Hemagglutinin/Fusion Pore-forming Protein (Influenza-H/FPP) Family